MNXR200195: CDP-L-myo-inositol myo-inositolphosphotransferase

Reaction: CMP (MNXM1103302) + 1-(sn-glycero-1-phospho)-3-phospho-1D-myo-inositol (MNXM1559962) + H(+) (MNXM1) = 1D-myo-inositol 3-phosphate (MNXM1364686) + (2S)-CDP-glycerol (MNXM1559961)
Mass and charge balanced.
EC numbers: 2.7.8.34 (CDP-L-myo-inositol myo-inositolphosphotransferase)

The same reaction in each source database:
- MetaCyc RXN-23657: (2S)-CDP-glycerol + 1D-myo-inositol 3-monophosphate => 1-(sn-glycero-1-phospho)-3-phospho-1D-myo-inositol + CMP + H+
